A compound

Properties
Formula: C17H27NO3
Exact mass: 293.1991
Mol weight: 293.40

Reactions
this compound + NADP+ <=> (+/-)-5-[(tert-Butylamino)-2'-hydroxypropoxy]-3,4-dihydro-1(2H)-naphthalenone + NADPH + H+ (R04623, EC 1.1.1.160)

Name of this compound: (+/-)-5-[(tert-Butylamino)-2'-hydroxypropoxy]-1,2,3,4-tetrahydro-1-naphthol
KEGG compound C04875
Also called: (+/-)-Dihydrobunolol

Cross-references
PubChem: 7427
NIKKAJI: J2.757.164F
